Signaling pathways involved in rhFGF20-mediated protection against BBB disruption both in vivo in TBI mice and an in vitro in a TNF-Alpha-induced HBMEC model
FGF20 Protected Against BBB Disruption After Traumatic Brain Injury by Upregulating Junction Protein Expression and Inhibiting the Inflammatory Response. Jun Chen, et al. Front Pharmacol. 2020;11:590669. PMC7868342, F11

Potential signaling pathways involved in rhFGF20-mediated protection against BBB disruption both in vivo in TBI mice and an in vitro in a TNF-α-induced HBMEC model. rhFGF20 upregulates junction proteins via the AKT/GSK3β pathway and inhibits proinflammatory cytokine expression by suppressing the JNK/NFκB pathway, eventually protecting against BBB disruption.

Candidate Homo sapiens genes, from OCR of the figure and alias matching: GSK3B, CDH5, IL1B
